Multiple myeloma metabolism – a treasure trove of therapeutic targets?
Multiple myeloma metabolism – a treasure trove of therapeutic targets?. Monica Roman-Trufero, et al. Front Immunol. 2022;13:897862. PMC9441940, F1

Schematic representation of selected key metabolic pathways in multiple myeloma cells and their interaction with bone marrow adipocytes. 3PG, 3-phosphoglycerate; ACSS2, acetyl-CoA synthetase 2; αKG, α-ketoglutarate; Ang II, angiotensin II; ASCT2, sodium-dependent neutral amino acid transporter type 2; AT1, angiotensin II receptor type 1; FFA, free fatty acids; GLUT1/4, glucose transporter 1/4; GSH, glutathione; PHGDH, phosphoglycerate dehydrogenase; ROS, reactive oxygen species; SLC1A4, solute carrier family 1 member 4; SSP, serine synthesis pathway; TCA cycle, tricarboxylic acid cycle; TNFα, tumor necrosis factor alpha. Created in BioRender.

Text mining of the figure suggests these Homo sapiens genes: SLC1A4, PHGDH, ACSS2
